Tlr4: innate immunity interactions
Curated in InnateDB. Organism: Mus musculus.

Ahsg interacts with Tlr4 (physical association). two hybrid, PMID 22842477
Anpep interacts with Tlr4 (physical association). anti bait coimmunoprecipitation, macrophage, bone marrow, PMID 25801433
Cav1 interacts with Tlr4 (physical association). coimmunoprecipitation, peritoneal macrophage, PMID 19265160
Complex of 10 interactors (physical association). anti bait coimmunoprecipitation, macrophage, bone marrow, PMID 19898473
Complex of 10 interactors (physical association; Tlr4 dna). anti bait coimmunoprecipitation, macrophage, ascites, PMID 21911421
Complex of 3 interactors (physical association). anti bait coimmunoprecipitation, macrophage, ascites, PMID 19898473
Complex of 3 interactors (physical association). anti bait coimmunoprecipitation, macrophage, ascites, PMID 22493489
Complex of 3 interactors (physical association). anti bait coimmunoprecipitation, macrophage, ascites, PMID 23521167
Complex of 3 interactors (physical association). anti bait coimmunoprecipitation, macrophage, ascites, PMID 25736436
Complex of 3 interactors (physical association). anti tag coimmunoprecipitation, kidney cell line, PMID 15908446
Complex of 3 interactors (physical association). surface plasmon resonance, PMID 17767165
Complex of 3 interactors (physical association; Tlr4 dna). chromatin immunoprecipitation assays, macrophage, bone marrow, PMID 16093364
Complex of 7 interactors (physical association). anti bait coimmunoprecipitation, macrophage, ascites, PMID 19898473
Irf4 interacts with Tlr4 (physical association; Tlr4 dna). chromatin immunoprecipitation assays, lung, PMID 16093364
Ly96 interacts with Tlr4 (physical association). x-ray crystallography, PMID 17803912; fluorescence-activated cell sorting, kidney cell line, PMID 12496426; coimmunoprecipitation, PMID 10725698; x-ray crystallography, PMID 22532668; molecular sieving, PMID 21857663; comigration in non denaturing gel electrophoresis, PMID 22532668
Mapk8ip3 physically interacts with Tlr4 (physical interaction). anti tag coimmunoprecipitation, kidney cell line, PMID 12941697; coimmunoprecipitation, macrophage, ascites, PMID 12941697; two hybrid, PMID 12941697
Myd88 interacts with Tlr4 (physical association). coimmunoprecipitation, macrophage, ascites, PMID 18772134; coimmunoprecipitation, macrophage, ascites, PMID 19265160; pull down, kidney cell line, PMID 18927610; anti bait coimmunoprecipitation, macrophage, peritoneal macrophage, PMID 17446211; coimmunoprecipitation, macrophage, ascites, PMID 19027002; anti bait coimmunoprecipitation, macrophage, peritoneum, PMID 21846723; affinity chromatography technology, PMID 19898473; affinity chromatography technology, PMID 17618294; affinity chromatography technology, PMID 18772134; anti bait coimmunoprecipitation, macrophage, bone marrow, PMID 25808990
Myd88 interacts with Tlr4 (physical association; Tlr4 dna). coimmunoprecipitation, macrophage, ascites, PMID 18772134; coimmunoprecipitation, macrophage, ascites, PMID 19265160; pull down, kidney cell line, PMID 18927610; anti bait coimmunoprecipitation, macrophage, peritoneal macrophage, PMID 17446211; coimmunoprecipitation, macrophage, ascites, PMID 19027002; anti bait coimmunoprecipitation, macrophage, peritoneum, PMID 21846723; affinity chromatography technology, PMID 19898473; affinity chromatography technology, PMID 17618294; affinity chromatography technology, PMID 18772134; anti bait coimmunoprecipitation, macrophage, bone marrow, PMID 25808990
Myd88 physically interacts with Tlr4 (physical interaction). anti tag coimmunoprecipitation, kidney cell line, PMID 10952994; two hybrid, PMID 12941697; protein complementation assay, PMID 19378012
Pik3cd interacts with Tlr4 (physical association). anti bait coimmunoprecipitation, macrophage, ascites, PMID 25022365
Ripk1 physically interacts with Tlr4 (physical interaction). coimmunoprecipitation, macrophage, ascites, PMID 18719121
Smpdl3b interacts with Tlr4 (physical association). coimmunoprecipitation, epithelial cell, embryonic kidney cell line, PMID 26095358
Ticam2 interacts with Tlr4 (physical association; Tlr4 dna). pull down, kidney cell line, PMID 18927610
Ticam2 physically interacts with Tlr4 (physical interaction). anti tag coimmunoprecipitation, pro-B cell, peripheral blood, PMID 18222170; protein complementation assay, PMID 19378012
Tirap interacts with Tlr4 (physical association). coimmunoprecipitation, endothelial cell, lung, PMID 19948740
Tlr4 interacts with Anxa2 (physical association). anti bait coimmunoprecipitation, endothelial cell, heart, PMID 21115493
Tlr4 interacts with Becn1 (physical association). coimmunoprecipitation, macrophage, ascites, PMID 18772134; affinity chromatography technology, PMID 18772134
Tlr4 interacts with Il17rd (physical association). anti tag coimmunoprecipitation, epithelial cell, embryonic kidney cell line, PMID 25808990
Tlr4 interacts with Irak4 (physical association). coimmunoprecipitation, macrophage, ascites, PMID 18772134; affinity chromatography technology, PMID 18772134
Tlr4 interacts with Irf8 (physical association; Tlr4 dna). chromatin immunoprecipitation assays, macrophage, bone marrow, PMID 16093364; chromatin immunoprecipitation array, macrophage, ascites, PMID 21731497
Tlr4 interacts with Mmp9 (physical association). anti bait coimmunoprecipitation, macrophage, bone marrow, PMID 21873432
Tlr4 interacts with Sfpi1 (physical association; Tlr4 dna). unspecified method, PMID 18336909; chromatin immunoprecipitation assays, lung, PMID 16093364
Tlr4 interacts with Ticam1 (physical association). coimmunoprecipitation, macrophage, ascites, PMID 18772134; coimmunoprecipitation, macrophage, ascites, PMID 19265160; affinity chromatography technology, PMID 19898473; affinity chromatography technology, PMID 18772134
Tlr4 physically associates with Tlr4 (physical association). anti tag coimmunoprecipitation, pro-B cell, peripheral blood, PMID 19451267; affinity chromatography technology, PMID 21628003
Tlr4 physically interacts with Bcl10 (physical interaction). coimmunoprecipitation, macrophage, ascites, PMID 15213237
Tlr4 physically interacts with Tlr4 (physical interaction). anti tag coimmunoprecipitation, Pro B cell, peripheral blood, PMID 16670331; anti tag coimmunoprecipitation, kidney cell line, PMID 14966134
Tlr4 physically interacts with Tradd (physical interaction). coimmunoprecipitation, macrophage, ascites, PMID 18719121